Klra7 (MGI:MGI:101901)
GO-CAM causal activity model. Organism: Mus musculus.

Other statements:
- Klra7 (located in external side of plasma membrane (part of natural killer cell)) [PMID 14607906]
- Klra7 (located in plasma membrane) [PMID 11290784]